Pathway figure: Nitric Oxide Contributes to Behavioral, Cellular, and Developmental Responses to Low Oxygen in Drosophila
Paper: Nitric Oxide Contributes to Behavioral, Cellular, and Developmental Responses to Low Oxygen in Drosophila. James A. Wingrove, et al. Cell. ;98(1):105-114. PMC2754235, F7
Possible Homo sapiens genes, matched automatically to the figure's text: SNAP25, SGCB, PRKG1

Caption: A model suggesting how NO and PKG might be utilized by Drosophila to sense and respond to hypoxia. Unknown upstream factors might sense oxygen levels and affect levels of NO. Alternatively, the pathway might be activated at different levels in response to hypoxia. Our data suggest that the NO/PKG pathway influences multiple responses (depicted at the bottom of the figure) to hypoxia in Drosophila. The responses were altered by genetically or pharmacologically activating or inhibiting the pathway (manipulations are shown boxed in gray). Note that the pathway shown (dashed line) is inferred from the pathway established in other systems.
